# Hnrnpd (heterogeneous nuclear ribonucleoprotein D)

Organism: Mus musculus
Source: TRRUST v2
Content: regulatory links found by sentence-based text mining and checked by hand

Activated targets (1):
- Cry1 (cryptochrome circadian regulator 1): PMID 24423872

Targets, direction not stated (1):
- Thy1 (thymus cell antigen 1, theta): PMID 20412850
